# Cyanopeptolin S
KEGG compound C15743

[Properties]
* Formula: C40H63N9O14S
* Exact mass: 925.4215
* Mol weight: 926.0451
* Sequence: 0 Ga-3-O-sulfate  1 Thr  2 Arg  3 Ahp  4 Ile  5 Phe  6 Ile (Cyclization: 1-6)
* Type: NRP
* Organism: Microcystis aeruginosa

[Comment]
* Ga = Glyceric acid
* 5 Phe is modified by N-methyl. (i.e. N-Methylphenylalanine, MePhe)

[Cross-references]
* PubChem: 47205069
* ChEBI: 80071
* NIKKAJI: J2.795.847H
